MYPN (myopalladin)
Signalling relations curated in SPIKE. Organism: Homo sapiens.

- Interacts with: ACTN2 (IP) [PMID 16713569]